# Fatty Liver
Organism: Homo sapiens
Source: DisGeNet, disease

Members (71):
ANGPTL4, APOB, ATF4, ATP7B, BIRC3, CAT, CEBPB, CNDP2, COL3A1, CXCL8, CYCS, CYP19A1, CYP1B1, CYP2E1, CYP7B1, DDIT3, DHRS7, F2, F2R, FGF21, FOXA1, GPD1L, GPT, GPX1, GPX4, HADHB, HAS3, HHEX, IFNA2, INS, LDLR, LEP, LEPR, MAT1A, MIR17HG, MTTP, MYC, NEIL1, NFE2L2, NR0B2, NR1D1, NR1H3, NR1H4, NR1I2, NREP, PLIN2, PNPLA3, POMC, PON1, PPARA
PPARD, PSMA5, PTEN, PTMA, RIPK3, SERPINA6, SERPINE1, SIRT1, SIRT7, SLC13A5, SLC22A8, SLC2A2, SOD1, SOD2, SREBF1, STS, TF, TLR4, TNF, UCP2, XBP1